# IPT5, isopentenyltransferase 5 (Arabidopsis thaliana)

Lipid-related gene in the LIPID MAPS Proteome Database (LMP009789). Gene ID 832023. UniProt Q94ID2.

Synonyms: Arabidopsis thaliana ISOPENTENYLTRANSFERASE 5; ATIPT5; IPT5; isopentenyltransferase 5; T16G12.80; T16G12_80
Alternate names: isopentenyltransferase 5
EC Number: 2.5.1.112